Caption: mTOR operates within two functionally and structurally distinct complexes: mTORC1 and mTORC2. The two mTOR complexes share the components mLST8 and DEPTOR, while RAPTOR and PRAS40 are present exclusively in mTORC1. RICTOR, mSIN1, and Protor-1/2 are found exclusively within mTORC2. Growth factors or hormones (for example, insulin through IR) activate the PI3K/PDK1/AKT or ERK signaling pathways, which inactivate the TSC2 subunit of the TSC complex. Inactivation of the TSC complex upregulates the activity of RHEB, which in turn stimulates mTORC1. The activity of mTORC1 is also positively regulated by amino acid–mediated stimulation of the RAG complex of GTPases: Rag A/B and Rag C/D. GATOR1 inhibits RAG GTPases. SAM inhibits the activation of GATOR1 by SAMTOR. GATOR1 is also repressed by GATOR2, which in turn is regulated by Sestrin2 and CASTOR in response to leucine and arginine, respectively. The FLCN FNIP1/2 complex is also thought to stimulate the RAG activity. mTORC1 is suppressed under conditions where energy or glucose is limiting through AMPK signaling, which activates TSC2 and inhibits the mTORC1 subunit RAPTOR, and by hypoxia via the HIF-1α/REDD1 axis. mTORC1 orchestrates several anabolic processes via transcriptional or translational regulation or both. mTORC1 controls protein synthesis in part through its two main effectors: S6K and 4E-BP1. mTORC1 also stimulates mitochondrial function, through 4E-BP1 and PGC-1α/YY1, and mitochondrial dynamics (via MTFP1). The control of mTORC1-mediated nucleotide synthesis is governed by S6K, ATF4, and PRPS2 (which is translationally regulated via 4E-BP/eIF4E), while lipid biosynthesis and adipogenesis are regulated by S6K and Lipin1. mTORC1 controls autophagy by inhibiting the activity of ULK1 and TFEB; the latter also mediates mTORC1-dependent lysosome biogenesis. Conversely, the activity of mTORC2 may be regulated by growth factors through PI3K activation and generation of PIP3. PIP3 has been suggested to bind to mSin1, thereby activating mTORC2. mTORC2 activation promotes AKT signaling involved in glycolysis, lipid biosynthesis, and cell migration, while SGK signaling is involved in ion transport. Both AKT and SGK negatively regulate FOXO1/3A, which is a regulator of key metabolic pathways and apoptosis. mTORC2 also controls cytoskeleton and cell migration through PKCα. 4E-BP, eukaryotic initiation factor 4E-binding protein; AKT, protein kinase B; AMPK, AMP-activated protein kinase; ATF4, activating transcription factor 4; CASTOR, cellular arginine sensor for mTORC1; DEPTOR, DEP domain-containing mTOR-interacting protein; eIF4E, eukaryotic translation initiation factor 4E; ERK, extracellular signal-regulated kinase; FLCN, folliculin; FNIP1/2, folliculin interacting protein 1/2; FOXO1/3, forkhead box protein O1/O3; GATOR1, GTPase-activating proteins toward Rags 1; GATOR2, GTPase activating proteins toward Rags 2; HIF-1α, hypoxia-inducible factor 1 alpha; IGF1R, insulin-like growth factor 1 receptor; IR, insulin receptor; KICSTOR, KPTN-, ITFG2-, C12orf66-, and SZT2-containing regulator of mTORC1; mLST8, mammalian lethal with SEC13 protein 8; mSIN1, mammalian stress-activated protein kinase interacting protein 1; MTFP1, mitochondrial fission process 1; mTOR, mechanistic target of rapamycin kinase; mTORC1, mechanistic target of rapamycin complex 1; mTORC2, mechanistic target of rapamycin complex 2; PDK, 3-phosphoinositide-dependent protein kinase-1; PGC1α, peroxisome proliferator-activated receptor gamma coactivator 1-alpha; PI3K, phosphoinositide 3-kinase; PIP3, phosphatidylinositol (3,4,5)-triphosphate; PKC, protein kinase C alpha; Pras40, Proline-rich AKT1 substrate 1; Protor, protein observed with Rictor-1; PRPS2, phosphoribosyl pyrophosphate synthetase 2; RAG, Ras-related GTP-binding protein, subunits A/B or C/D; RAPTOR, regulatory-associated protein of mTOR; REDD1, regulated in development and DNA damage response 1; RHEB, Ras homolog, mTORC1 binding; RICTOR, rapamycin-insensitive companion of mTOR; S6K, ribosomal protein S6 kinase; SAMTOR, S-adenosylmethionine sensor for the mTORC1 pathway; SGK, serum and glucocorticoid-regulated kinase 1; SREBP1, sterol regulatory element-binding transcription factor 1; TBC1D7, TBC1 domain family member 7; TFAM, mitochondrial transcription factor a; TFEB, transcription factor EB; TSC, tuberous sclerosis complex; ULK1, Unc-51-like autophagy activating kinase; YY1, Yin Yang 1.
Paper: mTOR as a central regulator of lifespan and aging. David Papadopoli, et al. F1000Res. 2019;8:F1000 Faculty Rev-998. PMC6611156, Figure 1
Pathway figure: mTOR acts as a nutrient sensor coordinating cellular functions linked to proliferation, growth, and survival
